GT3 (cpd21586) in ModelSEED biochemistry

KEGG G00118

Formed in:
- CMP-N-acetylneuraminate + GD3 <=> CMP + GT3 (rxn39548)
Consumed in:
- UDP-N-acetyl-D-galactosamine + GT3 <=> UDP + GT2 (rxn39551)